Biosynthesis of prejadomycin, rabelomycin, gaudimycin C, gaudimycin D and 2 more in Streptomyces sp. PGA64

Organism: Streptomyces sp. PGA64 (NCBI taxon 161235)
Biosynthetic class: PKS, Type II; saccharide, hybrid/tailoring (glycosyltransferase AHW57778.1; glycosyltransferase AHW57780.1; glycosyltransferase AHW57782.1; glycosyltransferase AHW57794.1; glycosyltransferase AHW57783.1; glycosyltransferase AHW57791.1)
Locus: AY034378.2. Evidence linking the locus to the compound: Enzymatic assays; Heterologous expression; Gene expression correlated with compound production
Annotation: completeness complete, quality questionable.

Compounds
- prejadomycin: C19H16O5, 324.0998 Da; SMILES OC1=CC=CC2=C1C(O)=C(C(C[C@@](CC(C)=C3)(O)[C@]4([H])C3=O)=O)C4=C2; bioactivity: antibacterial, cytotoxic
- rabelomycin: C19H14O6, 338.0790 Da; SMILES C[C@@]1(O)CC(=O)C2=C3C(=O)C4=C(C(O)=CC=C4)C(=O)C3=C(O)C=C2C1; bioactivity: antibacterial, cytotoxic; database ids npatlas:NPA019619
- gaudimycin C: C19H16O7, 356.0896 Da; SMILES O=C1C2=C([C@@H](O)C[C@](O)(CC(C)=C3)[C@]2(O)C3=O)C(C4=C(O)C=CC=C41)=O; bioactivity: antibacterial, cytotoxic
- gaudimycin D: C25H27NO8, 469.1737 Da; SMILES O=C1C2=C(C=CC(C[C@](C)(O[C@@H]3O[C@H](C)[C@@H](N)CC3)CC(O)=O)=C2O)C(C4=C(O)C=CC=C41)=O; bioactivity: antibacterial, cytotoxic
- UWM6: C19H18O6, 342.1103 Da; SMILES OC1=C(C(O)=C(C(C[C@@](C[C@@](C)(O)C2)(O)[C@]3([H])C2=O)=O)C3=C4)C4=CC=C1; bioactivity: antibacterial, cytotoxic
- gaudimycin A: C19H16O6, 340.0947 Da; SMILES OC1=C(C(C(CC[C@@](CC(C)=C2)(O)[C@]3(O)C2=O)=C3C4=O)=O)C4=CC=C1; bioactivity: antibacterial, cytotoxic

Genes, in cluster order
- AAK57521.2 (264 aa, + strand): putative nucleotide-binding protein
- AHW57761.1 (349 aa, + strand): putative polyprenyl synthetase. predicted role: biosynthetic, additional
- AHW57762.1 (198 aa, + strand): putative acetyltransferase
- AHW57763.1 (166 aa, + strand): hypothetical protein
- AHW57764.1 (182 aa, - strand): PgaR4. predicted role: regulatory
- AHW57765.1 (216 aa, - strand): PgaR2. predicted role: regulatory
- AHW57766.1 (263 aa, - strand): PgaR1. predicted role: regulatory
- AHW57767.1 (351 aa, + strand): PgaW1. predicted role: biosynthetic; domains AfsA
- AHW57768.1 (312 aa, + strand): PgaW2. predicted role: biosynthetic, additional; domains RmlD_sub_bind
- AHW57769.1 (590 aa, + strand): PgaN. predicted role: biosynthetic, additional; domains ATP-grasp
- AHW57770.1 (316 aa, - strand): PgaK
- pgaE (AAK57522.1; 491 aa, + strand): PgaE. predicted role: biosynthetic, additional
- AAK57523.1 (219 aa, + strand): PgaY. predicted role: regulatory
- pgaF (AAK57524.1; 109 aa, + strand): PgaY. predicted role: biosynthetic, additional
- AAK57525.1 (422 aa, + strand): PgaA. predicted role: biosynthetic; domain order PKS_KS(Iterative-KS)
- AAK57526.1 (405 aa, + strand): PgaB. predicted role: biosynthetic; domain order PKS_KS(Iterative-KS)
- AAK57527.1 (89 aa, + strand): PgaC. predicted role: biosynthetic, additional; domain order ACP
- AAK57528.1 (261 aa, + strand): PgaD. predicted role: biosynthetic, additional; domain order PKS_KR
- pgaL (AAK57529.1; 314 aa, + strand): PgaL. predicted role: biosynthetic, additional; domain order Polyketide_cyc2 - Polyketide_cyc2
- pgaM (AAK57530.1; 784 aa, + strand): PgaM. predicted role: biosynthetic, additional; domain order PKS_KR
- AAK57531.1 (488 aa, + strand): PgaJ. predicted role: transport
- AAK57532.1 (280 aa, + strand): PgaX. predicted role: biosynthetic, additional; domain order ACPS
- AAK57533.1 (317 aa, + strand): PgaH. predicted role: biosynthetic, additional; domain order PKS_AT
- AAK57534.1 (521 aa, + strand): PgaI. predicted role: biosynthetic, additional
- AHW57771.1 (77 aa, + strand): Pga11
- AHW57772.1 (171 aa, + strand): Pga10
- AHW57773.1 (303 aa, + strand): Pga1
- AHW57774.1 (306 aa, + strand): Pga2
- AHW57775.1 (507 aa, + strand): PgaJ2. predicted role: transport
- AHW57776.1 (383 aa, + strand): PgaC1. predicted role: biosynthetic, additional; domain order Aminotran_5
- AHW57777.1 (193 aa, + strand): PgaZ1. predicted role: biosynthetic, additional; domains dTDP_sugar_isom
- AHW57778.1 (426 aa, + strand): PgaG3. predicted role: biosynthetic; domains MGT
- AHW57779.1 (328 aa, + strand): PgaZ3. predicted role: biosynthetic, additional; domains RmlD_sub_bind
- AHW57780.1 (415 aa, + strand): PgaG1. predicted role: biosynthetic; domains MGT
- AHW57781.1 (259 aa, + strand): PgaR. predicted role: biosynthetic, additional; domains RmlD_sub_bind
- AHW57782.1 (384 aa, + strand): PgaG2. predicted role: biosynthetic; domains MGT
- AHW57794.1 (409 aa, + strand): PgaG6. predicted role: biosynthetic; domains MGT
- AHW57783.1 (453 aa, + strand): PgaG4. predicted role: biosynthetic; domains MGT
- AHW57784.1 (197 aa, + strand): PgaO
- AHW57785.1 (150 aa, - strand): PgaR3. predicted role: regulatory
- AHW57786.1 (355 aa, + strand): PgaG. predicted role: biosynthetic, additional; domains NTP_transf_3
- AHW57787.1 (329 aa, + strand): PgaH1. predicted role: biosynthetic, additional; domain order NAD_binding_4
- AHW57788.1 (434 aa, + strand): PgaQ. predicted role: biosynthetic, additional; domain order Aminotran_5
- AHW57789.1 (464 aa, + strand): PgaS
- AHW57790.1 (320 aa, + strand): PgaT. predicted role: biosynthetic, additional
- AHW57791.1 (420 aa, + strand): Pga5. predicted role: biosynthetic; domains MGT
- AHW57792.1 (527 aa, + strand): PgaJ3. predicted role: transport
- AHW57793.1 (208 aa, + strand): putative oxidoreductase

References: PMID 12654660, PMID 15515887, PMID 17654627, PMID 18291320